# nucleosome-remodeling factor subunit BPTF
KEGG ortholog K11728
Symbol: BPTF, E(bx)

Pathways
  ATP-dependent chromatin remodeling (map03082)

Diseases
  Neurodevelopmental disorder with dysmorphic facies and skeletal anomalies (H02460)

Functional classification
  KEGG Orthology (KO) > Brite Hierarchies > Protein families: genetic information processing > Chromosome and associated proteins
  Chromosome and associated proteins > Eukaryotic type > Chromatin remodeling factors > NuRF complex
  Chromosome and associated proteins > Eukaryotic type > Chromatin remodeling factors > NuRF complex (fruit fly)

Genes in model organisms
  Homo sapiens (human): BPTF
  Mus musculus (house mouse): Bptf
  Drosophila melanogaster (fruit fly): E(bx)
  Caenorhabditis elegans (nematode): nurf-1
  Rattus norvegicus (rat): Bptf
  Danio rerio (zebrafish): bptf

References
  Wysocka J et al. A PHD finger of NURF couples histone H3 lysine 4 trimethylation with chromatin remodelling. Nature 442:86-90 (2006) PMID:16728976
  Xiao H et al. Dual functions of largest NURF subunit NURF301 in nucleosome sliding and transcription factor interactions. Mol Cell 8:531-43 (2001) PMID:11583616
